EC 1.4.1.2: glutamate dehydrogenase (BRENDA) (part 7 of 13)

Specific activity:
- GDH activity is markedly increased in Pseudomonas fluorescens cultures exposed to menadione-containing media containing Arg, Glu and Pro. When NH4+ is utilized as the nitrogen source, both alpha-ketoglutarate dehydrogenase and GDH levels are diminished. These enzymatic profiles are reversed when control cells are incubated in menadione media; Pseudomonas fluorescens [Mailloux 2009]
- glucose withdrawal stimulates GDH activity; Homo sapiens [Yang 2009]
- 0.0003 µmol/min/mg (mutant D165N overexpressed at 8°C); [Clostridium] symbiosum [Paradisi 2005a]
- 0.012 µmol/min/mg (2-oxoglutarate, mutant M101K); Bacillus subtilis [Khan 2005a]
- 0.014 µmol/min/mg (2-oxoglutarate, mutant K80R); Bacillus subtilis [Khan 2005a]
- 0.019 µmol/min/mg (2-oxoglutarate, mutant G82R and M101S); Bacillus subtilis [Khan 2005a]
- 0.026 µmol/min/mg (2-oxoglutarate, mutant G82K); Bacillus subtilis [Khan 2005a]
- 0.034 µmol/min/mg (mutant D165N overexpressed at 37°C); [Clostridium] symbiosum [Paradisi 2005a]
- 0.047 µmol/min/mg (mutant D165N overexpressed at 23°C); [Clostridium] symbiosum [Paradisi 2005a]
- 0.0495-0.133 µmol/min/mg (pH 8.2, 30°C); Myriophyllum spicatum [Xian 2020]
- 0.077 µmol/min/mg (NADP-linked GDH activity); Entodinium caudatum [Newbold 2005]
- 0.21 µmol/min/mg (on L-aspartate, mutant M101S); Bacillus subtilis [Khan 2005a]
- 0.29 µmol/min/mg (mutant enzyme W244S, with 0.1 mM NADPH, 20 mM oxoglutarate and 100 mM ammonium chloride at pH 6.0); Peptoniphilus asaccharolyticus [Carrigan 2007]
- 0.32 µmol/min/mg (wild type enzyme, with 0.1 mM NADPH, 20 mM oxoglutarate and 100 mM ammonium chloride at pH 7.5); Peptoniphilus asaccharolyticus [Carrigan 2007]
- 0.33 µmol/min/mg (mutant enzyme W244S, with 0.1 mM NADPH, 20 mM oxoglutarate and 100 mM ammonium chloride at pH 7.0); Peptoniphilus asaccharolyticus [Carrigan 2007]
- 0.33 µmol/min/mg (wild type enzyme, with 0.1 mM NADPH, 20 mM oxoglutarate and 100 mM ammonium chloride at pH 8.0); Peptoniphilus asaccharolyticus [Carrigan 2007]
- 0.34 µmol/min/mg (mutant enzyme W244S, with 0.1 mM NADPH, 20 mM oxoglutarate and 100 mM ammonium chloride at pH 7.5); Peptoniphilus asaccharolyticus [Carrigan 2007]
- 0.35 µmol/min/mg (control group); Rattus norvegicus [Lee 2005]
- 0.39 µmol/min/mg (on L-aspartate, mutant G82K); Bacillus subtilis [Khan 2005a]
- 0.49 µmol/min/mg (chimeric protein CEC consisting of the substrate-binding domain of CsGDH and the coenzyme-binding domain of Escherichia coli GDH using NAD+); [Clostridium] symbiosum [Sharkey 2009]
- 0.5 µmol/min/mg (mutant enzyme W244S, with 0.1 mM NADPH, 20 mM oxoglutarate and 100 mM ammonium chloride at pH 8.0); Peptoniphilus asaccharolyticus [Carrigan 2007]
- 0.51 µmol/min/mg (mutant enzyme W244S, with 0.1 mM NADPH, 20 mM oxoglutarate and 100 mM ammonium chloride at pH 6.5); Peptoniphilus asaccharolyticus [Carrigan 2007]
- 0.55 µmol/min/mg; Entodinium caudatum [Newbold 2005]
- 0.57 µmol/min/mg (with protopine); Rattus norvegicus [Lee 2005]
- 0.62 µmol/min/mg (recombinant enzyme from crude cell extract, at 25°C); Janthinobacterium lividum [Kawakami 2007]
- 0.73 µmol/min/mg (wild type enzyme, with 0.1 mM NADPH, 20 mM oxoglutarate and 100 mM ammonium chloride at pH 7.0); Peptoniphilus asaccharolyticus [Carrigan 2007]
- 0.77 µmol/min/mg (NAD-linked GDH activity); Entodinium caudatum [Newbold 2005]
- 0.84 µmol/min/mg (with alkalized extract from the tuber of Corydalis ternata); Rattus norvegicus [Lee 2005]
- 0.87 µmol/min/mg (mutant enzyme D245K, with 0.1 mM NADPH, 20 mM oxoglutarate and 100 mM ammonium chloride at pH 7.5); Peptoniphilus asaccharolyticus [Carrigan 2007]
- 0.9 µmol/min/mg (mutant enzyme E243R, with 0.1 mM NADH, 20 mM oxoglutarate and 100 mM ammonium chloride at pH 6.0); Peptoniphilus asaccharolyticus [Carrigan 2007]
- 0.97 µmol/min/mg (in the presence of antibiotics and ammonia); Entodinium caudatum [Newbold 2005]
- 1.12 µmol/min/mg (mutant enzyme D245K, with 0.1 mM NADPH, 20 mM oxoglutarate and 100 mM ammonium chloride at pH 6.0); Peptoniphilus asaccharolyticus [Carrigan 2007]
- 1.14 µmol/min/mg (mutant enzyme D245K, with 0.1 mM NADPH, 20 mM oxoglutarate and 100 mM ammonium chloride at pH 8.0); Peptoniphilus asaccharolyticus [Carrigan 2007]
- 1.23 µmol/min/mg (wild type enzyme, with 0.1 mM NADPH, 20 mM oxoglutarate and 100 mM ammonium chloride at pH 6.5); Peptoniphilus asaccharolyticus [Carrigan 2007]
- 1.32 µmol/min/mg (wild type enzyme, with 0.1 mM NADPH, 20 mM oxoglutarate and 100 mM ammonium chloride at pH 6.0); Peptoniphilus asaccharolyticus [Carrigan 2007]
- 1.47 µmol/min/mg (mutant enzyme E243D, with 0.1 mM NADPH, 20 mM oxoglutarate and 100 mM ammonium chloride at pH 7.5); Peptoniphilus asaccharolyticus [Carrigan 2007]
- 1.47 µmol/min/mg (mutant enzyme E243D, with 0.1 mM NADPH, 20 mM oxoglutarate and 100 mM ammonium chloride at pH 8.0); Peptoniphilus asaccharolyticus [Carrigan 2007]
- 1.53 µmol/min/mg (mutant enzyme D245K, with 0.1 mM NADPH, 20 mM oxoglutarate and 100 mM ammonium chloride at pH 7.0); Peptoniphilus asaccharolyticus [Carrigan 2007]
- 1.8 µmol/min/mg; Agaricus bisporus [Kersten 1999]
- 1.83 µmol/min/mg (mutant enzyme E243R, with 0.1 mM NADPH, 20 mM oxoglutarate and 100 mM ammonium chloride at pH 6.0); Peptoniphilus asaccharolyticus [Carrigan 2007]
- 101.8 µmol/min/mg (mutant enzyme D245K, with 0.1 mM NADH, 20 mM oxoglutarate and 100 mM ammonium chloride at pH 8.0); Peptoniphilus asaccharolyticus [Carrigan 2007]
- 102 µmol/min/mg (mutant enzyme E243D, with 0.1 mM NADH, 20 mM oxoglutarate and 100 mM ammonium chloride at pH 8.0); Peptoniphilus asaccharolyticus [Carrigan 2007]
- 104 µmol/min/mg (GDH II); Bos taurus [Cho 1995]
- 104 µmol/min/mg (purified native enzyme); Haloferax mediterranei [Diaz 2006]
- 1092 µmol/min/mg (above); Clostridium botulinum [Hammer 1988]
- 11 µmol/min/mg (mutant enzyme E243R, with 0.1 mM NADH, 20 mM oxoglutarate and 100 mM ammonium chloride at pH 8.0); Peptoniphilus asaccharolyticus [Carrigan 2007]
- 119.5 µmol/min/mg (in the presence of 0.1 mM Hg); Phaseolus vulgaris [Gupta 2005]
- 12 µmol/min/mg (mutant enzyme E243R, with 0.1 mM NADH, 20 mM oxoglutarate and 100 mM ammonium chloride at pH 7.5); Peptoniphilus asaccharolyticus [Carrigan 2007]
- 12.5 µmol/min/mg (mutant enzyme D245K, with 0.1 mM NADH, 20 mM oxoglutarate and 100 mM ammonium chloride at pH 6.5); Peptoniphilus asaccharolyticus [Carrigan 2007]
- 146 µmol/min/mg; Clostridioides difficile [Anderson 1993]
- 15 µmol/min/mg (mutant enzyme E243D, with 0.1 mM NADH, 20 mM oxoglutarate and 100 mM ammonium chloride at pH 6.5); Peptoniphilus asaccharolyticus [Carrigan 2007]
- 155 µmol/min/mg (wild type enzyme, with 0.1 mM NADH, 20 mM oxoglutarate and 100 mM ammonium chloride at pH 7.5); Peptoniphilus asaccharolyticus [Carrigan 2007]
- 167 µmol/min/mg (GDH I); Bos taurus [Cho 1995]
- 17.6 µmol/min/mg (mutant enzyme E243K, with 0.1 mM NADPH, 20 mM oxoglutarate and 100 mM ammonium chloride at pH 7.0); Peptoniphilus asaccharolyticus [Carrigan 2007]
- 170.6 µmol/min/mg (in the presence of 0.1 mM Hg and in the presence of 5 mM glutamine); Phaseolus vulgaris [Gupta 2005]
- 171.4 µmol/min/mg (in the presence of 0.1 mM Hg and in the presence of 0.1 mM AlCl3); Phaseolus vulgaris [Gupta 2005]
- 174 µmol/min/mg (wild type enzyme, with 0.1 mM NADH, 20 mM oxoglutarate and 100 mM ammonium chloride at pH 8.0); Peptoniphilus asaccharolyticus [Carrigan 2007]
- 183 µmol/min/mg; Bacteroides fragilis [Abrahams 2001]
- 19 µmol/min/mg (mutant enzyme E243K, with 0.1 mM NADH, 20 mM oxoglutarate and 100 mM ammonium chloride at pH 7.0); Peptoniphilus asaccharolyticus [Carrigan 2007]
- 19.7 µmol/min/mg (in the absence of Hg and in the presence of 0.1 mM AlCl3); Phaseolus vulgaris [Gupta 2005]
- 2.16 µmol/min/mg (mutant enzyme D245K, with 0.1 mM NADPH, 20 mM oxoglutarate and 100 mM ammonium chloride at pH 6.5); Peptoniphilus asaccharolyticus [Carrigan 2007]
- 2.26 µmol/min/mg (mutant enzyme E243R, with 0.1 mM NADPH, 20 mM oxoglutarate and 100 mM ammonium chloride at pH 6.5); Peptoniphilus asaccharolyticus [Carrigan 2007]
- 2.3 µmol/min/mg (mutant enzyme E243R, with 0.1 mM NADH, 20 mM oxoglutarate and 100 mM ammonium chloride at pH 6.5); Peptoniphilus asaccharolyticus [Carrigan 2007]
- 2.98 µmol/min/mg (mutant enzyme E243D, with 0.1 mM NADPH, 20 mM oxoglutarate and 100 mM ammonium chloride at pH 7.0); Peptoniphilus asaccharolyticus [Carrigan 2007]
- 20 µmol/min/mg (mutant enzyme W244S, with 0.1 mM NADH, 20 mM oxoglutarate and 100 mM ammonium chloride at pH 7.0); Peptoniphilus asaccharolyticus [Carrigan 2007]
- 20.1 µmol/min/mg (mutant enzyme E243K, with 0.1 mM NADPH, 20 mM oxoglutarate and 100 mM ammonium chloride at pH 8.0); Peptoniphilus asaccharolyticus [Carrigan 2007]
- 20.6 µmol/min/mg (wild type enzyme, with 0.1 mM NADH, 20 mM oxoglutarate and 100 mM ammonium chloride at pH 6.5); Peptoniphilus asaccharolyticus [Carrigan 2007]
- 200 µmol/min/mg; Chlorella sorokiniana [Meredith 1978]
- 21.2 µmol/min/mg; Streptomyces clavuligerus [Minambres 2000]
- 243.4 µmol/min/mg (in the presence of 0.1 mM Hg and in the presence of NH4NO3); Phaseolus vulgaris [Gupta 2005]
- 248 µmol/min/mg; Psychrobacter sp. [Camardella 2002b]
- 248 µmol/min/mg (NAD+-dependent enzyme); Psychrobacter sp. [Camardella 2002a]
- 25 µmol/min/mg (in the presence of 0.001 mM Hg and in the presence of NH4NO3); Phaseolus vulgaris [Gupta 2005]
- 25.3 µmol/min/mg (mutant enzyme E243K, with 0.1 mM NADPH, 20 mM oxoglutarate and 100 mM ammonium chloride at pH 7.5); Peptoniphilus asaccharolyticus [Carrigan 2007]
- 26.7 µmol/min/mg (in the presence of 0.001 mM Hg); Phaseolus vulgaris [Gupta 2005]
- 286.4 µmol/min/mg; Bacillus cereus [Jahns 1993]
- 3 µmol/min/mg (mutant enzyme E243R, with 0.1 mM NADH, 20 mM oxoglutarate and 100 mM ammonium chloride at pH 7.0); Peptoniphilus asaccharolyticus [Carrigan 2007]
- 3.05 µmol/min/mg (mutant enzyme E243R, with 0.1 mM NADPH, 20 mM oxoglutarate and 100 mM ammonium chloride at pH 7.0); Peptoniphilus asaccharolyticus [Carrigan 2007]
- 3.1 µmol/min/mg (purified recombinant enzyme, at 25°C); Janthinobacterium lividum [Kawakami 2007]
- 3.27 µmol/min/mg (mutant enzyme E243K, with 0.1 mM NADPH, 20 mM oxoglutarate and 100 mM ammonium chloride at pH 6.0); Peptoniphilus asaccharolyticus [Carrigan 2007]
- 3.41 µmol/min/mg (mutant enzyme E243R, with 0.1 mM NADPH, 20 mM oxoglutarate and 100 mM ammonium chloride at pH 7.5); Peptoniphilus asaccharolyticus [Carrigan 2007]
- 3.51 µmol/min/mg (native enzyme); Pyrobaculum islandicum [Goda 2005]
- 3.54 µmol/min/mg (recombinant, urea-activated enzyme); Pyrobaculum islandicum [Goda 2005]
- 3.65 µmol/min/mg (recombinant, heat-activated enzyme); Pyrobaculum islandicum [Goda 2005]
- 3.82 µmol/min/mg (mutant enzyme W244S, with 0.1 mM NADH, 20 mM oxoglutarate and 100 mM ammonium chloride at pH 6.0); Peptoniphilus asaccharolyticus [Carrigan 2007]
- 30 µmol/min/mg (mutant enzyme D245K, with 0.1 mM NADH, 20 mM oxoglutarate and 100 mM ammonium chloride at pH 7.0); Peptoniphilus asaccharolyticus [Carrigan 2007]
- 31.4 µmol/min/mg; Cucurbita pepo [El-Shora 2001]
- 328.2 µmol/min/mg (in the presence of 0.1 mM Hg and in the presence of 5 mM sucrose); Phaseolus vulgaris [Gupta 2005]
- 34 µmol/min/mg (mutant enzyme E243D, with 0.1 mM NADH, 20 mM oxoglutarate and 100 mM ammonium chloride at pH 7.0); Peptoniphilus asaccharolyticus [Carrigan 2007]
- 34.2 µmol/min/mg (in the absence of Hg); Phaseolus vulgaris [Gupta 2005]
- 35 µmol/min/mg (recombinant enzyme purified from Haloferax volcanii, pH 8.5, 40°C); Halobacterium salinarum [Munawar 2012]
- 38 µmol/min/mg (GDH-I); Medicago sativa [Nagel 1980]
- 4.1 µmol/min/mg (mutant enzyme E243R, with 0.1 mM NADPH, 20 mM oxoglutarate and 100 mM ammonium chloride at pH 8.0); Peptoniphilus asaccharolyticus [Carrigan 2007]
- 4.93 µmol/min/mg (mutant enzyme E243D, with 0.1 mM NADPH, 20 mM oxoglutarate and 100 mM ammonium chloride at pH 6.0); Peptoniphilus asaccharolyticus [Carrigan 2007]
- 401 µmol/min/mg; Pisum sativum [Scheid 1980]
- 440 µmol/min/mg (2-oxoglutarate, wild-type); Bacillus subtilis [Khan 2005a]
- 441 µmol/min/mg; Vitis vinifera [Loulakakis 1990]
- 48.7 µmol/min/mg (pH 8.0, 23°C); Benjaminiella poitrasii [Joshi 2013]
- 5 µmol/min/mg (mutant enzyme E243D, with 0.1 mM NADPH, 20 mM oxoglutarate and 100 mM ammonium chloride at pH 6.5); Peptoniphilus asaccharolyticus [Carrigan 2007]
- 5.2 µmol/min/mg (mutant enzyme E243K, with 0.1 mM NADH, 20 mM oxoglutarate and 100 mM ammonium chloride at pH 6.0); Peptoniphilus asaccharolyticus [Carrigan 2007]
- 5.8 µmol/min/mg (mutant enzyme D245K, with 0.1 mM NADH, 20 mM oxoglutarate and 100 mM ammonium chloride at pH 6.0); Peptoniphilus asaccharolyticus [Carrigan 2007]
- 50 µmol/min/mg (wild type enzyme, with 0.1 mM NADH, 20 mM oxoglutarate and 100 mM ammonium chloride at pH 7.0); Peptoniphilus asaccharolyticus [Carrigan 2007]
- 52.9 µmol/min/mg (in the absence of Hg and in the presence of 5 mM sucrose); Phaseolus vulgaris [Gupta 2005]
- 54 µmol/min/mg; Pisum sativum [Garland 1977]
- 54 µmol/min/mg (GDH-II); Medicago sativa [Nagel 1980]
- 54 µmol/min/mg (mutant enzyme E243K, with 0.1 mM NADH, 20 mM oxoglutarate and 100 mM ammonium chloride at pH 8.0); Peptoniphilus asaccharolyticus [Carrigan 2007]
- 54.6 µmol/min/mg (in the presence of 0.01 mM Hg); Phaseolus vulgaris [Gupta 2005]
- 540 µmol/min/mg; Lemna minor [Scheid 1980]
- 56 µmol/min/mg (mutant enzyme E243K, with 0.1 mM NADH, 20 mM oxoglutarate and 100 mM ammonium chloride at pH 7.5); Peptoniphilus asaccharolyticus [Carrigan 2007]
- 56.5 µmol/min/mg (mutant enzyme W244S, with 0.1 mM NADH, 20 mM oxoglutarate and 100 mM ammonium chloride at pH 7.5); Peptoniphilus asaccharolyticus [Carrigan 2007]
- 58 µmol/min/mg (chimeric protein CEC consisting of the substrate-binding domain of CsGDH and the coenzyme-binding domain of Escherichia coli GDH using NADP+); [Clostridium] symbiosum [Sharkey 2009]
- 58.6 µmol/min/mg (in the absence of Hg and in the presence of 5 mM glutathione); Phaseolus vulgaris [Gupta 2005]
- 59.4 µmol/min/mg (in the absence of Hg and in the presence of 5 mM glutamine); Phaseolus vulgaris [Gupta 2005]
- 6.52 µmol/min/mg (recombinant enzyme in Haloferax volcanii, pH 8.5, 40°C); Halobacterium salinarum [Munawar 2012]
- 6.78 µmol/min/mg (mutant enzyme W244S, with 0.1 mM NADH, 20 mM oxoglutarate and 100 mM ammonium chloride at pH 6.5); Peptoniphilus asaccharolyticus [Carrigan 2007]
- 62 µmol/min/mg (mutant enzyme W244S, with 0.1 mM NADH, 20 mM oxoglutarate and 100 mM ammonium chloride at pH 8.0); Peptoniphilus asaccharolyticus [Carrigan 2007]
- 64.5 µmol/min/mg; Peptoniphilus asaccharolyticus [Johnson 1972]
- 65.8 µmol/min/mg (in the absence of Hg and in the presence of NH4NO3); Phaseolus vulgaris [Gupta 2005]
- 68 µmol/min/mg (mutant enzyme D245K, with 0.1 mM NADH, 20 mM oxoglutarate and 100 mM ammonium chloride at pH 7.5); Peptoniphilus asaccharolyticus [Carrigan 2007]
- 69.8 µmol/min/mg; Aspergillus nidulans [Stevens 1989]
- 7.2 µmol/min/mg (mutant enzyme E243D, with 0.1 mM NADH, 20 mM oxoglutarate and 100 mM ammonium chloride at pH 6.0); Peptoniphilus asaccharolyticus [Carrigan 2007]
- 7.6 µmol/min/mg; Pyrococcus sp. [Jongsareejit 1998]
- 70 µmol/min/mg; Thermus thermophilus [Ruiz 1998]
- 70.94 µmol/min/mg (in the presence of 0.1 mM Hg and in the presence of 5 mM glutathione); Phaseolus vulgaris [Gupta 2005]
- 72 µmol/min/mg (in the presence of 0.01 mM Hg and in the presence of NH4NO3); Phaseolus vulgaris [Gupta 2005]
- 80 µmol/min/mg; Alicyclobacillus acidocaldarius [Consalvi 1994]
- 822 µmol/min/mg; Amphibacillus xylanus [Jahns 1996]
- 89.3 µmol/min/mg (purified recombinant enzyme); Haloferax mediterranei [Diaz 2006]
- 9.01 µmol/min/mg (mutant enzyme E243K, with 0.1 mM NADPH, 20 mM oxoglutarate and 100 mM ammonium chloride at pH 6.5); Peptoniphilus asaccharolyticus [Carrigan 2007]
- 9.6 µmol/min/mg (mutant enzyme E243K, with 0.1 mM NADH, 20 mM oxoglutarate and 100 mM ammonium chloride at pH 6.5); Peptoniphilus asaccharolyticus [Carrigan 2007]
- 9.8 µmol/min/mg (wild type enzyme, with 0.1 mM NADH, 20 mM oxoglutarate and 100 mM ammonium chloride at pH 6.0); Peptoniphilus asaccharolyticus [Carrigan 2007]
- 90 µmol/min/mg (mutant enzyme E243D, with 0.1 mM NADH, 20 mM oxoglutarate and 100 mM ammonium chloride at pH 7.5); Peptoniphilus asaccharolyticus [Carrigan 2007]

Function:
- GDH from Peptoniphilus asaccharolyticus obeys the rules with Gly at P6 and Glu at P7; Peptoniphilus asaccharolyticus [BRENDA reference 726044]
- Trp243 is located in the active-site cleft. Neither Trp64 nor Trp449 are strictly required for pH-dependent inactivation; [Clostridium] symbiosum [Engel 2011]
- each polypeptide consists of an N-terminal substrate-binding (domain I) followed by a C-terminal cofactor-binding segment (domain II). The reaction takes place at the junction of the two domains, which move as rigid bodies and are presumed to narrow the cleft during catalysis. Critical glutamate at the P7 position of the core fingerprint with a role in NAD+ binding, mutational and isothermal titration calorimetry studies, overview; Peptoniphilus asaccharolyticus [Oliveira 2012]
- in clostridial GDH, which shows a remarkable discrimination (20000-80000fold) in favour of NAD+, the P6 residue, which should be Gly, is in fact Ala. Not only this, but the critical P7 residue is Gly instead of Asp or Glu; [Clostridium] symbiosum [BRENDA reference 726044]
- several (+/-)-2-methyl-2,4-pentanediol (MPD) binding sites with conserved sequence are identified, but AtGDH1 is insensitive to MPD in activity assays. Structure function analysis of AtGDH1, overview. The open-to-closed conformational transition is required to form a fully functional active site; Arabidopsis thaliana [Grzechowiak 2020]
- structure-activity relationship, modeling, comparison to other hyperthermophilic enzymes from Pyrococcus furiosus and Thermococcus litoralis, overview; Pyrobaculum islandicum [Ohshima 2012]
- the isoenzyme profile in leaves changes on wounding, the change in GDH isoenzyme profile has no effect on ammonium assimilation. Protoplast isolation changes the redox state with NAD(P)H and oxidized glutathione levels increasing, and ascorbate, dehydroascorbate, NAD(P)+ and glutathione decreasing. ATP content in protoplasts declines to 2.6% of that in leaves, while that in wounded leaves increases by twofold; Brassica napus [Watanabe 2011]
- the level of GDH alpha- and beta-subunits in tomato plants is regulated differently in each tomato organ; Solanum lycopersicum [Ferraro 2012]
- the production of monoclonal antibodies against purified glutamate dehydrogenase from Sulfolobus solfataricus is performed with the aim to study the structure-function and evolutionary relationships between various types of glutamate dehydrogenases; Saccharolobus solfataricus [Cho 2000]
- evolution (BpNADGDH gives over 65% identity scores with fungal NAD-dependent GDHs); Benjaminiella poitrasii [Pathan 2019]
- evolution (GDHs are members of a superfamily of ELFV (Glu/Leu/Phe/Val) amino acid dehydrogenases and are subdivided into three subclasses, based on coenzyme specificity: NAD+-specific, NAD+/NADP+ dual-specific, and NADP+-specific. The mitochondrial AtGDH1 isozyme from Arabidopsis thaliana is NAD+-specific. Arabidopsis thaliana expresses three GDH isozymes (AtGDH1-3) targeted to mitochondria, of which AtGDH2 has an extra EF-hand motif and is stimulated by calcium, while AtGDH1's sensitivity to calcium is negligible. In vivo the AtGDH1-3 enzymes form homo- and heterohexamers of varied composition. Phylogenetic analysis of GDHs in plants. Plants have distinct isozymes of GDH that are either NAD or NADP-specific. NAD-specific GDHs are localized in mitochondria, whereas NADP-specific GDHs exist in chloroplasts. The sequence region 257-264 in AtGDH1 and AtGDH2, which directly precedes the EF-hand motif in AtGDH2 (residues 265-277), is the most altered region of AtGDH2 in comparison with AtGDH1); Arabidopsis thaliana [Grzechowiak 2020]
- evolution (NAD+-dependent, NADP+-dependent and dual-specificity GDHs, EC 1.4.1.2-1.4.1.4 are closely related and a few site-directed mutations can reverse specificity, overview. Specificity for NAD+ or for NADP+ has probably emerged repeatedly during evolution, using different structural solutions on different occasions. an acidic P7 residue usually hydrogen bonds to the 2'- and 3'-hydroxyls, may permit binding of NAD+ only, NADP+ only, or in higher animals both); Peptoniphilus asaccharolyticus, [Clostridium] symbiosum [BRENDA reference 726044]
- evolution (in 39 wild isolates of Lactococcus lactis from raw milk cheeses, only 25% of the isolates are glutamate dehydrogenase positive with NAD+ as the preferred cofactor. Lactococcus lactis IFPL953 shows the highest NAD-GDH activity); Lactococcus lactis [Gomez de Cadinanos 2018]
- evolution (the enzyme belongs to the family of amino acid dehydrogenases); Homo sapiens, Bos taurus, [Clostridium] symbiosum [Engel 2011]
- malfunction (the disruption of GDH2 was not deleterious to glutamate homeostasis. Mutant gdh2DELTA cells present wild-type growth and do not display any deficiencies due to glutamate homeostasis impairment neither under glucose nor under non-fermentable carbon sources. Deletion of GDH2 gene in a gdh3DELTA background increases the resistance under thermal or oxidative stress by decreasing ROS accumulation. The apoptosis is suppressed by GDH2 deletion through the elevated levels of glutamate and glutathione present in the double mutant. Under the tested conditions, deletion of GDH2 compensates the depletion of intracellular glutamate and glutathione (GSH) followed by stress-induced apoptotic cell death reinforcing further the idea that Gdh2p is responsible only for glutamate catabolism and not its production); Saccharomyces cerevisiae [Mara 2018]
- malfunction (when one or two of the three root isoenzymes are missing from the mutants, the remaining isoenzymes compensate for this deficiency); Arabidopsis thaliana [Fontaine 2013]
- metabolism (GDH contributes to Glu homeostasis and plays a significant role at the junction of carbon and nitrogen assimilation pathways); Arabidopsis thaliana [Grzechowiak 2020]
- metabolism (NAD+-GDH plays an important role in nitrogen assimilation rather than glutamate catabolism, and is involved in the additional nitrogen assimilatory pathway via glutamate dehydrogenase, GDH. The specific activity of the deaminating NAD+-GDH reaction is mostly independent of nitrogen availability, overview, overview); Mycolicibacterium smegmatis [Harper 2010]
- metabolism (YALI0F17820g (ylGDH, EC 1.4.1.4) encodes a NADP-dependent GDH whereas YALI0E09603g (ylGDH2, EC 1.4.1.2) encodes a NAD-dependent GDH enzyme. The activity encoded by these two genes accounts for all measurable GDH activity in Yarrowia lipolytica. Levels of the two enzyme activities are comparable during logarithmic growth on rich medium, but the NADP-ylGDH1p enzyme activity is most highly expressed in stationary and nitrogen starved cells by 3fold to 12fold compared to NAD-ylGDH2p. Replacement of ammonia with glutamate causes a decrease in NADP-ylGdh1p activity, whereas NAD-ylGdh2p activity is increased. When glutamate is both carbon and nitrogen sources, the activity of NAD-ylGDH2p becomes dominant up to 18fold compared with that of NADP-ylGDH1p. ylGDH1 and ylGDH2 are functionally not interchangeable); Yarrowia lipolytica [Trotter 2020]
- metabolism (through the enzymatic activity of Gdh2p the breakdown of glutamate provides adequate levels of ammonia in yeast cells. The catabolism of glutamate via the NAD-GDH activity is the major pathway of ammonia generation in vivo. Synthesis of glutamate occurs through the action of NADP-GDH (encoded by GDH1 and GDH3 genes, EC 1.4.1.4). NAD-GDH activity (encoded by GDH2) is responsible for glutamate degradation and release of ammonium and 2-oxoglutarate. The role of GDH1 and GDH2 is contradictory when investigated in yeast strains under cold-growth conditions); Saccharomyces cerevisiae [Mara 2018]
- metabolism (together with glutamine synthetase, the glutamate synthase, i.e. enzyme GOGAT, EC 1.4.1.14, offers the same net reaction as GDH, but with a much lower Km for ammonia, and driven by the splitting of ATP); Homo sapiens, Bos taurus [Engel 2011]
- physiological function (CsGDH lacks the regulation by ADP and GTP seen in bovine GDH); [Clostridium] symbiosum [Engel 2011]
- physiological function (GDH enzymes of 19 Streptococcus suis serotype 2 strains, consisting of 18 swine isolates and 1 human clinical isolate from a geographically varied collection, are analyzed by activity staining on a nondenaturing gel. DNA sequences contain base pair differences, but most are silent. Cluster analysis of the deduced amino acid sequences separated the isolates into three groups (ETI, ETII, ETIII). Gene exchange studies results in the change of ETI to ETII and vice versa. A spectrophotometric activity assay for GDH do not show significant differences between the groups); Streptococcus suis [Kutz 2008]
- physiological function (Gdh2p plays an evident role during aerobic glutamate metabolism); Saccharomyces cerevisiae [Tang 2011]
- physiological function (a gene disruption mutant fails to produce and secrete glutamate dehydrogenase. In tryptose yeast extract medium, the gluD mutant grows slower than the parent strain. The mutant displys higher sensitivity to H2O2); Clostridioides difficile [Girinathan 2014]

References:
[Meredith 1978] Meredith, M.J.; Gronostajski, R.M.; Schmidt, R.R. Physical and kinetic properties of the nicotinamide adenine dinucleotide-specific glutamate dehydrogenase purified from Chlorella sorokiniana (1978), Plant Physiol., 61, 967-974.
[Garland 1977] Garland, W.J.; Dennis, D.T. Steady-state kinetics of glutamate dehydrogenase from Pisum sativum L. mitochondria (1977), Arch. Biochem. Biophys., 182, 614-625.
[Johnson 1972] Johnson, W.M.; Westlake, D.W.S. Purification and characterization of glutamic acid dehydrogenase and alpha-ketoglutaric acid reductase from Peptococcus aerogenes (1972), Can. J. Microbiol., 18, 881-892.
[Loulakakis 1990] Loulakakis, C.A.; Roubelakis-Angelakis, K.A. Intracellular localization and properties of NADH-glutamate dehydrogenase from Vitis vinifera L.: Purification and characterization of the major leaf isoenzyme (1990), J. Exp. Bot., 41, 1223-1230.
[Hammer 1988] Hammer, B.A.; Johnson, E.A. Purification, properties, and metabolic roles of NAD+-glutamate dehydrogenase in Clostridium botulinum 113B (1988), Arch. Microbiol., 150, 460-464.
[Stevens 1989] Stevens, L.; Duncan, D.; Robertson, P. Purification and characterisation of NAD-glutamate dehydrogenase from Aspergillus nidulans (1989), FEMS Microbiol. Lett., 57, 173-178.
[Scheid 1980] Scheid, H.W.; Ehmke, A.; Hartmann, T. Plant NAD-dependent glutamate dehydrogenase. Purification, molecular properties and metal ion activation of the enzymes from Lemna minor and Pisum sativum (1980), Z. Naturforsch. C, 35, 213-221.
[Nagel 1980] Nagel, M.; Hartmann, T. Glutamate dehydrogenase from Medicago sativa L., purification and comparative kinetic studies of the organ-specific multiple forms (1980), Z. Naturforsch. C, 35, 406-415.
[El-Shora 2001] El-Shora, H.M.; Abo-Kassem, E.M. Kinetic characterization of glutamate dehydrogenase of marrow cotyledons (2001), Plant Sci., 161, 1047-1053.
[Anderson 1993] Anderson, B.M.; Anderson, C.D.; Van Tassell, R.L.; Lyerly, D.M.; Wilkins, T.D. Purification and characterization of Clostridium difficile glutamate dehydrogenase (1993), Arch. Biochem. Biophys., 300, 483-488.
[Abrahams 2001] Abrahams, G.L.; Iles, K.D.; Abratt, V.R. The Bacteroides fragilis NAD-specific glutamate dehydrogenase enzyme is cell surface-associated and regulated by peptides at the protein level (2001), Anaerobe, 7, 135-142.
[Consalvi 1994] Consalvi, V.; Chiaraluce, R.; Millevoi, S.; Pasquo, A.; Politi, L.; De Rosa, M.; Scandurra, R. NAD-dependent glutamate dehydrogenase from the thermophilic eubacterium Bacillus acidocaldarius (1994), Comp. Biochem. Physiol. B, 109, 691-699.
[Camardella 2002a] Camardella, L.; Di Fraia, R.; Antignani, A.; Ciardiello, M.A.; di Prisco, G.; Coleman, J.K.; Buchon, L.; Guespin, J.; Russell, N.J. The Antarctic Psychrobacter sp. TAD1 has two cold-active glutamate dehydrogenases with different cofactor specificities. Characterisation of the NAD+-dependent enzyme (2002), Comp. Biochem. Physiol. A, 131, 559-567.
[Kersten 1999] Kersten, M.A.S.H.; Muller, Y.; Baars, J.J.P.; Op den Camp, H.J.M.; Van der Drift, C.; Van Griensven, L.J.L.D.; Visser, J.; Schaap, P.J. NAD+-dependent glutamate dehydrogenase of the edible mushroom Agaricus bisporus: biochemical and molecular characterization (1999), Mol. Gen. Genet., 261, 452-462.
[Jongsareejit 1998] Jongsareejit, B.; Fujiwara, S.; Takagi, M.; Imanaka, T. Comparison of two glutamate producing enzymes from the hyperthermophilic archaeon Pyrococcus sp. KOD1 (1998), FEMS Microbiol. Lett., 158, 243-248.
[Ruiz 1998] Ruiz, J.L.; Ferrer, J.; Camacho, M.; Bonete, M.J. NAD-specific glutamate dehydrogenase from Thermus thermophilus HB8: purification and enzymic properties (1998), FEMS Microbiol. Lett., 159, 15-20.
[Minambres 2000] Minambres, B.; Olivera, E.R.; Jensen, R.A.; Luengo, J.M. A new class of glutamate dehydrogenases (GDH) (2000), J. Biol. Chem., 275, 39529-39542.
[Jahns 1996] Jahns, T. Unusually stable NAD-specific glutamate dehydrogenase from the alkaliphile Amphibacillus xylanus (1996), Antonie van Leeuwenhoek, 70, 89-95.
[Cho 1995] Cho, S.W.; Lee, J.; Choi, S.Y. Two soluble forms of glutamate dehydrogenase isoproteins from bovine brain (1995), Eur. J. Biochem., 233, 340-346.
[Jahns 1993] Jahns, T.; Kaltwasser, H. Properties of the cold-labile NAD+-specific glutamate dehydrogenase from Bacillus cereus DSM 31 (1993), J. Gen. Microbiol., 139, 775-780.
[Camardella 2002b] Camardella, L.; di Fraia, R.; Antignani, A.; Ciardiello, M.A.; di Prisco, G.; Coleman, J.K.; Buchon, L.; Guespin, J.; Russell, N.J. The antarctic Psychrobacter sp. TAD1 has two cold-active glutamate dehydrogenases with different cofactor specificities. Characterisation of the NAD+-dependent enzyme (2002), Comp. Biochem. Physiol. A, 131A, 559-567.
[Goda 2005] Goda, S.; Kojima, M.; Nishikawa, Y.; Kujo, C.; Kawakami, R.; Kuramitsu, S.; Sakuraba, H.; Hiragi, Y.; Ohshima, T. Intersubunit interaction induced by subunit rearrangement is essential for the catalytic activity of the hyperthermophilic glutamate dehydrogenase from Pyrobaculum islandicum (2005), Biochemistry, 44, 15304-15313.
[Paradisi 2005a] Paradisi, F.; Dean, J.L.; Geoghegan, K.F.; Engel, P.C. Spontaneous chemical reversion of an active site mutation: deamidation of an asparagine residue replacing the catalytic aspartic acid of glutamate dehydrogenase (2005), Biochemistry, 44, 3636-3643.
[Khan 2005a] Khan, I.H.; Kim, H.; Ashida, H.; Ishikawa, T.; Shibata, H.; Sawa, Y. Altering the substrate specificity of glutamate dehydrogenase from Bacillus subtilis by site-directed mutagenesis (2005), Biosci. Biotechnol. Biochem., 69, 1802-1805.
[Lee 2005] Lee, K.H.; Huh, J.W.; Choi, M.M.; Yoon, S.Y.; Yang, S.J.; Hong, H.N.; Cho, S.W. Regulation of glutamate level in rat brain through activation of glutamate dehydrogenase by Corydalis ternata (2005), Exp. Mol. Med., 37, 371-377.
[Diaz 2006] Diaz, S.; Perez-Pomares, F.; Pire, C.; Ferrer, J.; Bonete, M.J. Gene cloning, heterologous overexpression and optimized refolding of the NAD-glutamate dehydrogenase from Haloferax mediterranei (2006), Extremophiles, 10, 105-115.
[Newbold 2005] Newbold, C.J.; McEwan, N.R.; Calza, R.E.; Chareyron, E.N.; Duval, S.M.; Eschenlauer, S.C.; McIntosh, F.M.; Nelson, N.; Travis, A.J.; Wallace, R.J. An NAD(+)-dependent glutamate dehydrogenase cloned from the ruminal ciliate protozoan, Entodinium caudatum (2005), FEMS Microbiol. Lett., 247, 113-121.
[Gupta 2005] Gupta, P.; Gadre, R. Increase in NADH-glutamate dehydrogenase activity by mercury in excised bean leaf segments (2005), Indian J. Exp. Biol., 43, 824-828.
[Carrigan 2007] Carrigan, J.B.; Engel, P.C. Probing the determinants of coenzyme specificity in Peptostreptococcus asaccharolyticus glutamate dehydrogenase by site-directed mutagenesis (2007), FEBS J., 274, 5167-5174.
[Kawakami 2007] Kawakami, R.; Sakuraba, H.; Ohshima, T. Gene cloning and characterization of the very large NAD-dependent L-glutamate dehydrogenase from the psychrophile Janthinobacterium lividum, isolated from cold soil (2007), J. Bacteriol., 189, 5626-5633.
[Yang 2009] Yang, C.; Sudderth, J.; Dang, T.; Bachoo, R.G.; McDonald, J.G.; DeBerardinis, R.J. Glioblastoma cells require glutamate dehydrogenase to survive impairments of glucose metabolism or Akt signaling (2009), Cancer Res., 69, 7986-7993.
[Mailloux 2009] Mailloux, R.J.; Singh, R.; Brewer, G.; Auger, C.; Lemire, J.; Appanna, V.D. alpha-Ketoglutarate dehydrogenase and glutamate dehydrogenase work in tandem to modulate the antioxidant alpha-ketoglutarate during oxidative stress in Pseudomonas fluorescens (2009), J. Bacteriol., 191, 3804-3810.
[Kutz 2008] Kutz, R.; Okwumabua, O. Differentiation of highly virulent strains of Streptococcus suis serotype 2 according to glutamate dehydrogenase electrophoretic and sequence type (2008), J. Clin. Microbiol., 46, 3201-3207.
[Sharkey 2009] Sharkey, M.A.; Engel, P.C. Modular coenzyme specificity: a domain-swopped chimera of glutamate dehydrogenase (2009), Proteins, 77, 268-278.
[Harper 2010] Harper, C.J.; Hayward, D.; Kidd, M.; Wiid, I.; van Helden, P. Glutamate dehydrogenase and glutamine synthetase are regulated in response to nitrogen availability in Myocbacterium smegmatis (2010), BMC Microbiol., 10, 138.
[Engel 2011] Engel, P.C. Making biochemistry count: life among the amino acid dehydrogenases (2011), Biochem. Soc. Trans., 39, 425-429.
[Ohshima 2012] Ohshima, T. Structural characteristics of active and inactive glutamate dehydrogenases from the hyperthermophile Pyrobaculum islandicum (2012), Biosci. Biotechnol. Biochem., 76, 1601-1610.
[Munawar 2012] Munawar, N.; Engel, P.C. Overexpression in a non-native halophilic host and biotechnological potential of NAD+-dependent glutamate dehydrogenase from Halobacterium salinarum strain NRC-36014 (2012), Extremophiles, 16, 463-476.
[Cho 2000] Cho, S.-W.; Ahn, J.-Y.; Jae Hoon Bahn; Seong Gyu Jeon; Park, J.; Kil Soo Lee; Soo Young Choi Production and characterization of monoclonal antibodies to dehydrogenase from thermophile Sulfolobus solfataricus (2000), J. Microbiol. Biotechnol., 10, 587-594.
[Ferraro 2012] Ferraro, G.; Bortolotti, S.; Mortera, P.; Schlereth, A.; Stitt, M.; Carrari, F.; Kamenetzky, L.; Valle, E.M. Novel glutamate dehydrogenase genes show increased transcript and protein abundances in mature tomato fruits (2012), J. Plant Physiol., 169, 899-907.
[Oliveira 2012] Oliveira, T.; Panjikar, S.; Carrigan, J.B.; Hamza, M.; Sharkey, M.A.; Engel, P.C.; Khan, A.R. Crystal structure of NAD+-dependent Peptoniphilus asaccharolyticus glutamate dehydrogenase reveals determinants of cofactor specificity (2012), J. Struct. Biol., 177, 543-552.
[Tang 2011] Tang, Y.; Sieg, A.; Trotter, P.J. 13C-metabolic enrichment of glutamate in glutamate dehydrogenase mutants of Saccharomyces cerevisiae (2011), Microbiol. Res., 166, 521-530.
[BRENDA reference 726044] BRENDA reference 726044 
[Watanabe 2011] Watanabe, M.; Yumi, O.; Itoh, Y.; Yasuda, K.; Kamachi, K.; Ratcliffe, R.G. Deamination role of inducible glutamate dehydrogenase isoenzyme 7 in Brassica napus leaf protoplasts (2011), Phytochemistry, 72, 587-593.
[Fontaine 2013] Fontaine, J.X.; Terce-Laforgue, T.; Bouton, S.; Pageau, K.; Lea, P.J.; Dubois, F.; Hirel, B. Further insights into the isoenzyme composition and activity of glutamate dehydrogenase in Arabidopsis thaliana (2013), Plant Signal. Behav., 8, e23329.
[Girinathan 2014] Girinathan, B.P.; Braun, S.E.; Govind, R. Clostridium difficile glutamate dehydrogenase is a secreted enzyme that confers resistance to H2O2 (2014), Microbiology, 160, 47-55.
[Joshi 2013] Joshi, C.; Pathan, E.; Punekar, N.; Tupe, S.; Kapadnis, B.; Deshpande, M. A biochemical correlate of dimorphism in a zygomycete Benjaminiella poitrasii Characterization of purified NAD-dependent glutamate dehydrogenase, a target for antifungal agents (2013), Antonie van Leeuwenhoek, 104, 25-36 .
[Gomez de Cadinanos 2018] Gomez de Cadinanos, L.; Pelaez, C.; Martinez-Cuesta, M.; Garcia-Cayuela, T.; Requena, T. Identification and characterization of glutamate dehydrogenase activity in wild Lactococcus lactis isolated from raw milk cheeses (2018), Eur. Food Res. Technol., 244, 603-609 .
[Pathan 2019] Pathan, E.K.; Ghormade, V.; Panwar, S.L.; Prasad, R.; Deshpande, M.V. Molecular studies of NAD- and NADP-glutamate dehydrogenases decipher the conundrum of yeast-hypha dimorphism in zygomycete Benjaminiella poitrasii (2019), FEMS Yeast Res., 19, foz074 .
[Grzechowiak 2020] Grzechowiak, M.; Sliwiak, J.; Jaskolski, M.; Ruszkowski, M. Structural studies of glutamate dehydrogenase (isoform 1) from Arabidopsis thaliana, an important enzyme at the branch-point between carbon and nitrogen metabolism (2020), Front. Plant Sci., 11, 754 .
[Mara 2018] Mara, P.; Fragiadakis, G.S.; Gkountromichos, F.; Alexandraki, D. The pleiotropic effects of the glutamate dehydrogenase (GDH) pathway in Saccharomyces cerevisiae (2018), Microb. Cell Fact., 17, 170 .
[Xian 2020] Xian, L.; Zhang, Y.; Cao, Y.; Wan, T.; Gong, Y.; Dai, C.; Ochieng, W.A.; Nasimiyu, A.T.; Li, W.; Liu, F. Glutamate dehydrogenase plays an important role in ammonium detoxification by submerged macrophytes (2020), Sci. Total Environ., 722, 137859 .
[Trotter 2020] Trotter, P.J.; Juco, K.; Le, H.T.; Nelson, K.; Tamayo, L.I.; Nicaud, J.M.; Park, Y.K. Glutamate dehydrogenases in the oleaginous yeast Yarrowia lipolytica (2020), Yeast, 37, 103-115 .